# mmu-miR-222-3p

Organism: Mus musculus
Source: miRTarBase
Content: experimentally tested microRNA to target interactions; genes are those of the organism named

Repressed targets with strong evidence (6):
- Ddit4 (DNA-damage-inducible transcript 4): Luciferase reporter assay, Western blotting, qRT-PCR (site TACGATGTATGTGTAGGTCGGTCTTCGG//TACGTCTATGTGTAGGTCGGTCTTCGG); PMID 35046889
- Ets1 (Ets proto-oncogene 1, transcription factor): Luciferase reporter assay, Western blot; PMID 23632416
- Gja1 (gap junction protein, alpha 1): Luciferase reporter assay; PMID 25425000
- Irs1 (insulin receptor substrate 1): Luciferase reporter assay, Western blotting, qRT-PCR (site AUUUUUUUAAUGAAAAUGUAGCU); PMID 33197889
- Kit (Kit proto-oncogene receptor tyrosine kinase): Luciferase reporter assay, Microarray, qRT-PCR (site TTAGTTTGGATTCTTATGTAGCA); PMID 16330772
- Socs3 (suppressor of cytokine signaling 3): Luciferase reporter assay, Western blotting, qRT-PCR (site AGCTCCCAGTGAGCCAGGGGCA); PMID 37391774

Weak evidence from HITS-CLIP, PMID 21258322 (18):
2310030G06Rik, Azi2, Kcnk6, Gabpb2, Ubac1, Arvcf, Six4, Xpo7, Dennd5b, Rs1, Spib, Rragd, Ube2n, Ftsj1, Tacc1, Zfp994, Tox4, Gata5

Weak evidence from HITS-CLIP, PMID 23142080 (1):
- Fgl2 (fibrinogen-like protein 2)

Weak evidence from HITS-CLIP, PMID 25083871 (1):
- Ehd4 (EH-domain containing 4)

Weak evidence from Northern blot, PMID 19107213 (1):
Cdkn1b
